Reactions and enzymes of one metabolic pathway
1. octanoyl-[acp] + [lipoyl-carrier protein]-L-lysine = [lipoyl-carrier protein] N6-octanoyl-L-lysine + soluble [acyl-carrier protein] + H+
   enzyme: lipoyl(octanoyl) transferase (EC 2.3.1.181) [Homo sapiens LIPT2; Mus musculus Lipt2; Saccharomyces cerevisiae S288C LIP2; Escherichia coli K-12 lipB; Arabidopsis thaliana LIP2P2, LIP2, LIP2P; Bacillus subtilis subsp. subtilis str. 168 lipM]
   note: natural substrates, generic, protein
   ids: MetaCyc RXN0-947
2. S-adenosyl-L-methionine + [lipoyl-carrier protein] N6-octanoyl-L-lysine + [Fe-S] cluster scaffold protein carrying a [4Fe-4S]+2 cluster + H+ + reduced ferredoxin [iron-sulfur] cluster = [lipoyl-carrier protein]-N6-[(R)-dihydrolipoyl]-L-lysine + 5'-deoxyadenosine + L-methionine + [Fe-S] cluster scaffold protein + S2- + Fe2+ + oxidized ferredoxin [iron-sulfur] cluster
   enzyme: lipoyl synthase (EC 2.8.1.8) [Homo sapiens LIAS; Mus musculus Lias; Saccharomyces cerevisiae S288C LIP5; Escherichia coli K-12 lipA; Arabidopsis thaliana LIP1, LIP1P; Bacillus subtilis subsp. subtilis str. 168 lipA]
   note: natural substrates, generic, protein
   ids: MetaCyc RXN0-949
Gene names in square brackets are Swiss-Prot proteins with that EC number.

Pathway: lipoate biosynthesis and incorporation I (MetaCyc pathway; reactions matched in BKMS-react)